WD repeat-containing protein 76
KEGG ortholog K24755
Symbol: WDR76, CMR1

Functional classification:
* KEGG Orthology (KO) > Brite Hierarchies > Protein families: genetic information processing > Ubiquitin system
* KEGG Orthology (KO) > Brite Hierarchies > Protein families: genetic information processing > Chromosome and associated proteins
* KEGG Orthology (KO) > Brite Hierarchies > Protein families: genetic information processing > DNA repair and recombination proteins
* Ubiquitin system > Ubiquitin ligases (E3) > Multi subunit type E3 > Cul4 complex > Target recognizing subunit (DCAF)
* Chromosome and associated proteins > Eukaryotic type > Heterochromatin formation proteins > Other heterochromatin formation proteins
* DNA repair and recombination proteins > Eukaryotic type > SSBR (single strand breaks repair) > MMR (mismatch excision repair) > Other MMR factors
* DNA repair and recombination proteins > Eukaryotic type > DSBR (double strand breaks repair) > Other DSBR factors > Others

Genes in model organisms:
* Homo sapiens (human): WDR76
* Mus musculus (house mouse): Wdr76
* Saccharomyces cerevisiae (budding yeast): CMR1
* Arabidopsis thaliana (thale cress): DRS1
* Rattus norvegicus (rat): Wdr76
* Danio rerio (zebrafish): wdr76
* Oryza sativa japonica (Japanese rice): 4345168, 4345171

Cross-references:
* COG: COG2319

References:
* Higa LA et al. CUL4-DDB1 ubiquitin ligase interacts with multiple WD40-repeat proteins and regulates histone methylation. Nat Cell Biol 8:1277-83 (2006) doi:10.1038/ncb1490
* Choi DH et al. Saccharomyces cerevisiae Cmr1 protein preferentially binds to UV-damaged DNA in vitro. J Microbiol 50:112-8 (2012) doi:10.1007/s12275-012-1597-4
